Left side:
- glycolate (inside): CHEBI:29805; formula C2H3O3, charge -1; SMILES O=C([O-])CO
Right side:
- glycolate (outside): CHEBI:29805; formula C2H3O3, charge -1; SMILES O=C([O-])CO
Reaction SMILES (left to right): O=C([O-])CO>>O=C([O-])CO
Status: approved, transport across a membrane, chemically balanced.

Literature: PMID:19352492

These participants make up RHEA:29447: glycolate(in) = glycolate(out)
Cross-references: Reactome R-HSA-8953430.3
